MRPL1: pathway-derived functional interactions
Reactome functional interaction network. Organism: Homo sapiens.

- MRPL1 is acted on by [catalysis, same complex, shared input] AURKAIP1, CHCHD1, DAP3, ERAL1, KGD4, MRPS10, MRPS11, MRPS12, MRPS14, MRPS15, MRPS16, MRPS17, MRPS18A, MRPS18B, MRPS18C, MRPS2, MRPS21, MRPS22, MRPS23, MRPS24, MRPS25, MRPS26, MRPS27, MRPS28, MRPS30, MRPS31, MRPS33, MRPS34, MRPS35, MRPS5, MRPS6, MRPS7, MRPS9, PTCD3.
- MRPL1 is acted on by [catalysis, shared input] MTIF2, MTIF3.
- MRPL1 is functionally linked, without direction, to [same complex, shared input] GFM1, GFM2, MRPL58, MRRF, MTRF1L, TUFM.
- MRPL1 is functionally linked, without direction, to [same complex] GADD45GIP1, MRPL10, MRPL11, MRPL12, MRPL13, MRPL14, MRPL15, MRPL16, MRPL17, MRPL18, MRPL19, MRPL2, MRPL20, MRPL21, MRPL22, MRPL23, MRPL24, MRPL27, MRPL28, MRPL3, MRPL30, MRPL32, MRPL33, MRPL34, MRPL35, MRPL36, MRPL37, MRPL38, MRPL39, MRPL4, MRPL40, MRPL41, MRPL42, MRPL43, MRPL44, MRPL45, MRPL46, MRPL47, MRPL48, MRPL49, MRPL50, MRPL51, MRPL52, MRPL53, MRPL54, MRPL55, MRPL57, MRPL9, OXA1L.